Dimercaprol
Electrophorus electricus, Comparative Toxicogenomics Database, MeSH D004112

Interactions in context:
- Dimercaprol inhibits the reaction [Mercury results in decreased activity of CHAT protein] (PMID 15795686)
